(3beta,9beta)-4alpha-demethyl-4alpha-carboxy-9,19-cyclolanost-3-ol (cpd46795) in ModelSEED biochemistry

formula C30H49O3, charge -1, mass 457.715; SMILES CC(C)CCC[C@@H](C)[C@H]1CC[C@@]2(C)[C@@H]3CC[C@H]4[C@](C)(C(=O)[O-])[C@@H](O)CC[C@@]45C[C@@]35CC[C@]12C; InChIKey ZKSALBYCUMOUDO-TWOGUOSYSA-M

MetaCyc CPD-22131

Formed in:
- O2 + H+ + 2 FERROCYTOCHROME-B5 + (3beta,9beta)-4alpha-demethyl-4alpha-formyl-9,19-cyclolanost-3-ol <=> H2O + 2 FERRICYTOCHROME-B5 + (3beta,9beta)-4alpha-demethyl-4alpha-carboxy-9,19-cyclolanost-3-ol (rxn58384)
- 3 O2 + 5 H+ + 24(25)-dihydrocycloartenol + 6 FERROCYTOCHROME-B5 <=> 4 H2O + 6 FERRICYTOCHROME-B5 + (3beta,9beta)-4alpha-demethyl-4alpha-carboxy-9,19-cyclolanost-3-ol (rxn58494)
Consumed in:
- NAD + (3beta,9beta)-4alpha-demethyl-4alpha-carboxy-9,19-cyclolanost-3-ol <=> NADH + CO2 + 31-norcycloartanone (rxn57503)